Organism: Fusarium aff. graminearum CBS 138561
Core enzymes: TC (Tri5)

Genes, in cluster order
- Tri8 (ANO39682.1): esterase Tri8
- Tri3 (ANO39679.1): acetyltransferase Tri3
- Tri4 (ANO39681.1): cytochrome P450 monooxygenase Tri4
- Tri6 (ANO39686.1): transcription factor Tri6
- Tri5 (ANO39684.1): terpene synthase Tri5
- Tri10 (ANO39683.1): transcription factor Tri10
- Tri9 (ANO39687.1): hypothetical protein Tri9
- Tri11 (ANO39680.1): cytochrome P450 monooxygenase Tri11
- Tri12 (ANO39678.1): major facilitator superfamily transporter Tri12
- Tri14 (ANO39685.1): hypothetical protein Tri14

References: PMID 27845742, doi:10.3390/toxins8110330

The cluster makes trichothecene (FunBGCs FBGC00099).